Possible Homo sapiens genes, matched automatically to the figure's text: TGFB1, TGFB2, TGFB3, CXCL12, ITK, SLC22A3, CCL5, CXCL2, TBX1

Caption: The origin of cancer associated fibroblast (CAFs): the main original cell of CAFs are tissue normal fibroblasts, stellate cells, mesenchymal stem cells, endothelial cells, epithelial cells, adipocytes cells and perivascular cells. These cells can transform into CAFs by Epithelial–mesenchymal transition (EMT) pathway and Endothelial-to-mesenchymal transition (EndMT) or be activated by cytokines including TGF-β, SDF-1, WNT-3, IGF-3, CCL2, CCL5 and CXCL2.
Paper: The Application of Nanoparticles Targeting Cancer-Associated Fibroblasts. Qiu Huang, et al. Int J Nanomedicine. 2024;19:3333-3365. PMC11012801, F1
Pathway figure: Application of Nanoparticles Targeting Cancer-Associated Fibroblasts
